MYF6 (myogenic factor 6)
Homo sapiens, CollecTRI2

Regulator class: DNA-binding transcription factor
Content: signed links from curated resources and from text mining of abstracts (ExTRI2); counts in brackets are statements of an increase or a decrease

Activated targets (13):
- ACACB (acetyl-CoA carboxylase beta): ExTRI2, HTRI, TRRUST, GEREDB, DoRothEA_A (4 up, 0 down); PMID 11076940, 12642900
- AMPD1 (adenosine monophosphate deaminase 1): ExTRI2; PMID 26101156
- CAT (catalase): ExTRI2; PMID 8382796
- CKM (creatine kinase, M-type): ExTRI2 (3 up, 0 down); PMID 1311321, 1847137, 12783039
- DES (desmin): ExTRI2, SIGNOR, Pavlidis2021 (5 up, 0 down); PMID 8382796, 8062833
- EGF (epidermal growth factor): ExTRI2; PMID 33047485
- ITGA7 (integrin subunit alpha 7): ExTRI2; PMID 8798472
- MYF5 (myogenic factor 5): ExTRI2 (7 up, 2 down); PMID 8735947, 8626014, 7720708, 9268580, 10898959, 16358417, 23384562
- MYOD1 (myogenic differentiation 1): ExTRI2, GEREDB (5 up, 1 down); PMID 12500905, 20978076, 1588952, 15386014, 16358417, 7588068
- RECK (reversion inducing cysteine rich protein with kazal motifs): ExTRI2 (2 up, 0 down); PMID 16007210
- SV2B (synaptic vesicle glycoprotein 2B): ExTRI2; PMID 21278612
- TNNI3 (troponin I3, cardiac type): ExTRI2; PMID 8413291
- TP73 (tumor protein p73): ExTRI2, GEREDB (2 up, 0 down); PMID 16007124

Repressed targets (3):
- CDKN1A (cyclin dependent kinase inhibitor 1A): GEREDB; PMID 17959144
- MEF2A (myocyte enhancer factor 2A): ExTRI2 (0 up, 5 down); PMID 27484840, 29389722
- MYOG (myogenin): ExTRI2, GEREDB (3 up, 5 down); PMID 7797078, 33826201, 1659574, 9609818, 16358417, 8950513, 12707053, 1581290

Targets with no sign in the literature, given a positive sign by the database's default rules (3):
- ABCB6 (ATP binding cassette subfamily B member 6 (LAN blood group)): ExTRI2; PMID 8798647
- CAST (calpastatin): ExTRI2; PMID 21786671
- PTPRQ (protein tyrosine phosphatase receptor type Q): ExTRI2; PMID 26041816
